Irgb10/Gm12250 mediates disruption of the pathogen membrane, liberating ligands that are detected by inflammasomes (Mouse)
GO-CAM causal activity model. Organism: Mus musculus.

Steps, upstream to downstream:
1. G protein activity, enabled by Gbp2 [PMID 8706832]
   occurs in: symbiont cell surface [PMID 27693356]
   part of: defense response to bacterium (part of protein targeting) [PMID 27693356]
   directly positively regulates (+) step 3 (Gm12250 G protein activity) [PMID 8706832]
2. G protein activity, enabled by Gbp5 [PMID 20180847]
   occurs in: symbiont cell surface [PMID 27693356]
   part of: defense response to bacterium (part of protein targeting) [PMID 27693356]
   directly positively regulates (+) step 3 (Gm12250 G protein activity) [PMID 20180847]
3. G protein activity, enabled by Gm12250 [PMID 33469160]
   occurs in: symbiont cell surface [PMID 27693356]
   part of: defense response to bacterium [PMID 33469160]
   directly positively regulates (+) step 4 (Gm12250 membrane destabilizing activity) [PMID 33469160]
4. membrane destabilizing activity, enabled by Gm12250 [PMID 27693356]
   occurs in: symbiont cell surface [PMID 27693356]
   part of: defense response to bacterium (part of disruption of plasma membrane integrity in another organism) [PMID 27693356]
   is causally upstream of, positive effect (+) step 6 (Aim2 double-stranded DNA binding) [PMID 27693356]; step 5 (Casp4 lipid binding) [PMID 27693356]
5. lipid binding, enabled by Casp4 [PMID 25119034]
   input: lipid A(4-) [PMID 25119034]
   occurs in: cytoplasm [PMID 16670335]
   part of: non-canonical inflammasome complex assembly [PMID 25119034]
6. double-stranded DNA binding, enabled by Aim2 [PMID 19158679]
   occurs in: cytoplasm [PMID 19158679]
   part of: AIM2 inflammasome complex assembly [PMID 27693356]

Gene products: Aim2, Casp4, Gbp2, Gbp5, Gm12250